Regulon: RutR regulon
Species: Acinetobacter sp. ADP1
Database: RegPrecise 3
Biological process: Pyrimidine utilization
Effector: Uracil
Regulator family: TetR
Regulator locus tag: ACIAD0026
Regulog: RutR - Moraxellaceae
Regulator type: Transcription factor
Regulation mode: repressor
Size: 8 genes in 4 operons
Method: comparative genomics reconstruction; positions are relative to the first gene's start codon

Regulated operons:
Operon rutA-rutB-rutC-rutF-rutG
  Sites: ATTTTACTAAATGGTAAAAA at -193 (score 6.2); TTTTGCCCCATCGGAAACAA at 15 (score 4.3)
  rutA (ACIAD0027): Pyrimidine oxygenase
  rutB (ACIAD0028): Peroxyureidoacrylate / ureidoacrylate amido hydrolase
  rutC (ACIAD0029): Aminoacrylate peracid reductase
  rutF (ACIAD0030): Flavin reductase
  rutG (ACIAD0031): Uracil permease
Operon rutR
  Site: TTTTTACCATTTAGTAAAAT at -279 (score 6)
  rutR (ACIAD0026): Transcriptional regulator RutR of pyrimidine catabolism, TetR family
Operon rutG2
  Sites: TTTTTATTCATTGGTCAAAA at -176 (score 5.4); TATTTACCATTTGGTAAAAT at -129 (score 6.2)
  rutG2 (ACIAD3628): Uracil permease
Operon rutD
  Sites: ATTTTACCAAATGGTTAAAA at -20 (score 6.1); TTTTACCAAATGGTTAAAAA at -19 (score 4.2)
  rutD (ACIAD0025): Aminoacrylate hydrolase
